MNXR122397: RXN-8603.c

Reaction: diphosphate (MNXM11) + alpha-ylangene (MNXM731283) = (2E,6E)-farnesyl diphosphate (MNXM1363833)
Mass and charge balanced.
EC numbers: 4.2.3; 4.2.3.-

The same reaction in each source database:
- MetaCyc RXN-8603: (2E,6E)-farnesyl diphosphate => alpha-ylangene + diphosphate
- ModelSEED rxn25030 (RXN-8603.c): Farnesyldiphosphate = PPi + H+ + alpha-Ylangene
